Trichlorfon
Caenorhabditis elegans, Comparative Toxicogenomics Database, MeSH D014236

Trichlorfon results in decreased activity of protein:
- ACHE (PMID 18569613)
